Unphosphorylated glycogen synthase kinase-3B (GSK-3B) and canonical WNT/Beta-catenin signaling in “off” state
Molecular Mechanisms Underlying the Circadian Rhythm of Blood Pressure in Normotensive Subjects. Yves Lecarpentier, et al. Curr Hypertens Rep. 2020;22(7):50. PMC7359176, Fig. 3

Unphosphorylated glycogen synthase kinase-3β (GSK-3β) and canonical WNT/β-catenin signaling in “off” state. Due to the decrease in the phosphorylation of pGSK-3β at night, the unphosphorylated form GSK-3β increases. This occurs at night reaching a nadir at ZT14. The canonical WNT pathway becomes in “off-state.” The cytosolic β-catenin is phosphorylated and undergoes the destruction process into the proteasome. This decreases the expression of EAAT2, GS, and cMYC. Thus, the re-uptake of glutamate into the SCN astrocyte cytoplasm decreases and the glutamate content increases in the synaptic cleft, leading to an augmentation of NMDA-R and AMPA-R activation. This leads to an increase in parasympathetic tone and a diminution of the sympathetic tone and in fine a decrease in BP at night.

Text mining of the figure suggests these Homo sapiens genes: LRP6, LRP5, GSK3B, CTNNB1, APC
